EC 2.7.1.95, kanamycin kinase (SABIO-RK enzyme)
Other names: ATP:kanamycin 3'-O-phosphotransferase; neomycin-kanamycin phosphotransferase
Class: Transferases > Transferring phosphorous-containing groups > Phosphotransferases with an alcohol group as acceptor

Reactions measured:
- ATP + Kanamycin <-> ADP + Kanamycin 3'-phosphate
- ATP + Neamine <-> ADP + Neamine 3'-phosphate
- Neamine + Adenosine 5-O-(3-thiotriphosphate) <-> ADP + Neamine 3'-(gamma-S)phosphate
- Kanamycin + Adenosine 5-O-(3-thiotriphosphate) <-> ADP + Kanamycin 3'-(gamma-S)phosphate
- ATP + Kanamycin A <-> ADP + Kanamycin A 3'-phosphate
- ATP + Neomycin B <-> ADP + Neomycin B 3'-phosphate
- ATP + Paromomycin <-> ADP + Paromomycin 3'-phosphate
- ATP + Ribostamycin sulfate <-> ADP + Ribostamycin 3'-phosphate
- ATP + Kanamycin B <-> ADP + Kanamycin B 3'-phosphate
- ATP + Amikacin <-> ADP + Amikacin 3'-phosphate
- ATP + Lividomycin A <-> ADP + Lividomycin A 3'-phosphate
- ATP + Butirosin <-> ADP + Butirosin 3'-phosphate